Pathway figure: Immune inflammatory signaling pathways and molecular mechanisms between psoriasis and IgA nephropathy
Paper: Deciphering the Underlying Mechanisms Linking Psoriasis and IgA Nephropathy. Zijie Tang, et al. J Immunol Res. 2026;2026(NA). PMC13214978, F1
Candidate Homo sapiens genes, from OCR of the figure and alias matching: IL17A, TNF, IL6, ALPK2, SOAT1, STAT1, STAT2, STAT3, STAT4, STAT6, STAT5A, STAT5B, ILF3

Caption: Immune inflammatory signaling pathways and molecular mechanisms between psoriasis and IgA nephropathy. Three pathways play significant roles in producing excessive Gd‐IgA1, including the IL‐17 pathway, TNF‐α pathway, and JAK‐STAT pathway
